EC 2.3.1.5: arylamine N-acetyltransferase (BRENDA) (part 10 of 10)
Reaction: acetyl-CoA + an arylamine = CoA + an N-acetylarylamine

Gorain, B.; Chakraborty, S.; Pal, M.M.; Sarkar, R.; Samanta, S.K.; Karmakar, S.; Sen, T. Arylamine N-acetyl transferase (NAT) in the blue secretion of Telescopium telescopium: xenobiotic metabolizing enzyme as a biomarker for detection of environmental pollution (2014), SpringerPlus, 3, 666.
Organisms: Telescopium telescopium
Substrates and products: acetyl-CoA + 4-aminobenzoic acid -> CoA + N-acetyl-4-aminobenzoate (best substrate); acetyl-CoA + isoniazide -> CoA + N-acetylisoniazid; acetyl-CoA + sulfadiazine -> CoA + N-acetylsulfadiazine; acetyl-CoA + sulfamethazine -> CoA + N-acetylsulfamethazine
Inhibitors (-): Ca2+ (complete inhibition at 5 mM); Cu2+ (complete inhibition at 1 mM); EDTA; Mg2+ (7.11% residual activity at 5 mM); Mn2+ (6.97% residual activity at 5 mM); phenylmethylsulfonyl fluoride (complete inhibition at 5 mM); Zn2+ (complete inhibition at 1 mM)
pH optimum: 6
pH range: 5.5-6.5 (more than 50% activity between pH 5.5 and 6.5)
Temperature optimum: 25 °C
Thermal stability: 25 °C (the enzyme is stable at room temperature for more than 24 hours, 34% of enzyme activity is retained after 21 days at 25°C)
Purification: ammonium sulfate precipitation
Names used: arylamine N-acetyl transferase; NAT

Kleinpenning, F.; Eising, S.; Berkenbosch, T.; Garzero, V.; Schaart, J.M.; Bonger, K.M. Subcellular protein labeling by a spatially restricted arylamine N-acetyltransferase (2018), ACS Chem. Biol., 13, 1932-1937 .
Organisms: Homo sapiens
Protein: NAT1 (P18440)
Substrates and products: a protein + 1-[4-[(6-azidohexyl)oxy]phenyl]-1-hydroxypropan-2-one -> ?; a protein + 5-azido-N-[[4-(1-hydroxy-2-oxopropyl)phenyl]methyl]pentanamide -> ?; a protein + N-(5-azidopentyl)-4-(1-hydroxy-2-oxopropyl)benzamide -> ?
Cloning: expression in Escherichia coli
Application: analysis (the NAT enzyme activates an arylhydroxamic acid functionality into a nitrenium ion that reacts fast, covalently, and under neutral conditions with nucleophilic residues of neighboring proteins. Strong labeling is only observed with an arylhydroxamic acid bearing an electron donating substituent. Clear labeling is achieved on a subcellular level in living cells that are transfected with a genetically targeted NAT to the nucleus or the cytosol)

Doll, M.A.; Salazar-Gonzalez, R.A.; Bodduluri, S.; Hein, D.W. Arylamine N-acetyltransferase 2 genotype-dependent N-acetylation of isoniazid in cryopreserved human hepatocytes (2017), Acta Pharm. Sin. B, 7, 517-522 .
Organisms: Homo sapiens
Protein: NAT2 (P11245)
Substrates and products: acetyl-CoA + isoniazid -> CoA + N-acetyl-isoniazid; acetyl-CoA + N-(4-aminobenzoyl)-L-glutamate -> CoA + CoA + N-(4-acetylaminobenzoyl)-L-glutamate
Source tissue: hepatocyte
Application: medicine (isoniazid N-acetylation rates in vitro exhibit a robust and highly significant NAT2 phenotype-dependent metabolism. N-acetylation rates in situ are isoniazid concentration- and time-dependent. Following incubation for 24 h with 12.5 or 100 mmol/l isoniazid, acetyl-isoniazid concentrations vary significantly across cryopreserved human hepatocytes samples from rapid, intermediate, and slow acetylators, respectively. N-acetylation rates of N-(4-aminobenzoyl)-L-glutamate in vitro do not differ significantly between rapid, intermediate, and slow NAT2 acetylators. N-acetylation rates towards isoniazid in the identical samples exhibit a robust and highly significant NAT2 genotype-dependent metabolism)

Turijan-Espinoza, E.; Salazar-Gonzalez, R.A.; Uresti-Rivera, E.E.; Hernandez-Hernandez, G.E.; Ortega-Juarez, M.; Milan, R.; Portales-Perez, D. A pilot study of the modulation of sirtuins on arylamine N-acetyltransferase 1 and 2 enzymatic activity (2018), Acta Pharm. Sin. B, 8, 188-199 .
Organisms: Homo sapiens
Protein: NAT2 (P11245), NAT1 (P18440) (NAT2 (P11245): isoform NAT2)
Substrates and products: acetyl-CoA + 4-aminobenzoate -> CoA + N-acetyl-4-aminobenzoate; acetyl-CoA + isoniazid -> CoA + N-acetylisoniazid
Activators (+): the activity of NAT1 in cell culture does not change when cells are stimulated with different concentrations of sirtuin agonist resveratrol, compared to cells in culture medium. NAT2 metabolizing capacity increases significantly when sirtuins are inhibited with nicotinamide; the activity of NAT1 in cell culture does not change when cells are stimulated with different concentrations of sirtuin agonist resveratrol, compared to cells in culture medium. No effect on NAT1 activity is observed when sirtuins are inhibited with different concentrations of nicotinamide for 24 h
Inhibitors (-): the activity of NAT1 in cell culture does not change when cells are stimulated with different concentrations of sirtuin agonist resveratrol; the activity of NAT1 in cell culture does not change when cells are stimulated with different concentrations of sirtuin agonist resveratrol, compared to cells in culture medium. No effect on NAT1 activity is observed when sirtuins are inhibited with different concentrations of nicotinamide for 24 h
Localisation: cytosol
Source tissue: HeLa cell; lymphocyte; peripheral blood mononuclear cell
Names used: NAT2

Salazar-Gonzalez, R.A.; Turijan-Espinoza, E.; Hein, D.W.; Nino-Moreno, P.C.; Romano-Moreno, S.; Milan-Segovia, R.C.; Portales-Perez, D.P. Arylamine N-acetyltransferase 1 in situ N-acetylation on CD3+ peripheral blood mononuclear cells correlate with NATb mRNA and NAT1 haplotype (2018), Arch. Toxicol., 92, 661-668 .
Organisms: Homo sapiens
Protein: NAT1 (P18440)
Substrates and products: acetyl-CoA + 4-aminobenzoate -> CoA + N-acetyl-4-aminobenzoate
Function: physiological function (N-acetylation of 4-aminobenzoate varies markedly among the peripheral mononuclear blood cells of donors, but correlate very significantly with levels of NAT1 transcripts. Allelic variation NAT1*4 subjects show significantly higher apparent 4-aminobenzoate Vmax of 71.3 versus the NAT1*14B subjects apparent Vmax of 58.5 nmoles N-acetyl 4-aminobenzoate/24 h/million cells. Levels of 4-aminobenzoate N-acetylation activity at each concentration of substrate evaluated also significantly correlate with NAT1 mRNA levels for all samples)
Source tissue: culture condition:CD19+ cell (NAT1-specific protein expression is higher in CD3+ cells than in CD19 or CD56 cells); culture condition:CD3+ cell (NAT1-specific protein expression is higher in CD3+ cells than in CD19 or CD56 cells); culture condition:CD56+ cell (NAT1-specific protein expression is higher in CD3+ cells than in CD19 or CD56 cells); peripheral blood mononuclear cell

Witham, K.L.; Minchin, R.F.; Butcher, N.J. Role for human arylamine N-acetyltransferase 1 in the methionine salvage pathway (2017), Biochem. Pharmacol., 125, 93-100 .
Organisms: Homo sapiens
Protein: NAT1 (P18440)
Function: physiological function (following NAT1 knockdown with shRNA, acetylation of p-aminobenzoylglutamate is significantly decreased, while there are no changes in intracellular p-aminobenzoylglutamate or the components of the SAM cycle. The flux of homocysteine in the medium is different following NAT1 knockdown after the methionine content is exhausted. NAT1 knockdown inhibits the methionine salvage pathway in HT-29 cells but not in HeLa or MDA-MB-436 cells)
Source tissue: HT-29 cell; MDA-MB-231 cell; MDA-MB-436 cell
Names used: NAT1

Minchin, R.F.; Rosengren, K.J.; Burow, R.; Butcher, N.J. Allosteric regulation of arylamine N-acetyltransferase 1 by adenosine triphosphate (2018), Biochem. Pharmacol., 158, 153-160 .
Organisms: Homo sapiens
Protein: NAT1 (P18440)
Substrates and products: acetyl-CoA + 4-aminobenzoate -> CoA + N-acetyl-4-aminobenzoate
Inhibitors (-): ATP (non-competitive inhibitor with respect to the acetyl acceptor, competitive inhibitor with respect to acetyl-coenzyme A. There is no effect by presence or absence of Mg2+)
IC50: 1.7 mM for ATP (wild-type, 37°C, pH not specified in the publication); 3.8 mM for ATP (mutant K100R, 37°C, pH not specified in the publication); 3.9 mM for ATP (mutant K100Q, 37°C, pH not specified in the publication)
KM: 0.052 mM for 4-Aminobenzoate (presence of 1 mM ATP, 37°C, pH not specified in the publication); 0.053 mM for 4-Aminobenzoate (37°C, pH not specified in the publication); 0.242 mM for acetyl-CoA (37°C, pH not specified in the publication); 0.651 mM for acetyl-CoA (presence of 1 mM ATP, 37°C, pH not specified in the publication)
Post-translational modification: acetylation (lysine 100 is a site of posttranslational modification by acetylation)
Variants: K100Q (mutation decreases the potency of ATP as an inhibitor of NAT1. The Hill coefficient increases twofold); K100R (mutation decreases the potency of ATP as an inhibitor of NAT1. The Hill coefficient increases threefold)
Crystal structure: modelling predicts that ATP binds within the active site cleft arranged with the triphosphate group in close proximity to arginine 127
Cloning: expression in HeLa cell

BRENDA reference 756146
Organisms: Homo sapiens
Source tissue: breast cancer cell
Application: medicine (there is no association between phenotypes of NAT2 polymorphisms and breast cancer. Ethnic and geographic differences in NAT2 polymorphism are present, but not associated with the risk of breast cancer in general. Intermediate acetylator is protective for particular ethnic groups)

Kubiak, X.; Duval, R.; Pluvinage, B.; Chaffotte, A.F.; Dupret, J.M.; Rodrigues-Lima, F. Xenobiotic-metabolizing enzymes in Bacillus anthracis molecular and functional analysis of a truncated arylamine N-acetyltransferase isozyme (2017), Br. J. Pharmacol., 174, 2174-2182 .
Organisms: Bacillus anthracis
Protein: A0A0J1HNH1 (isoform NAT3, native gene contains a c.580delG frameshift mutation leading to expression of an inactive truncated protein)
Substrates and products: 4-nitrophenyl acetate + 2-aminofluorene -> 4-nitrophenol + N-acetyl-2-aminofluorene; 4-nitrophenyl acetate + 4-aminosalicylate -> 4-nitrophenol + N-acetyl-4-aminosalicylate; 4-nitrophenyl acetate + hydralazine -> 4-nitrophenol + N-acetyl-hydralazine; 4-nitrophenyl acetate + isoniazid -> 4-nitrophenol + N-acetylisoniazid
KM: 0.0134 mM for hydralazine (artificial full-length enzyme, pH 7.5, 37°C); 0.0165 mM for 2-Aminofluorene (artificial full-length enzyme, pH 7.5, 37°C); 0.189 mM for 4-Aminosalicylate (artificial full-length enzyme, pH 7.5, 37°C); 0.349 mM for isoniazid (artificial full-length enzyme, pH 7.5, 37°C)
kcat: 0.43 s-1 for 2-Aminofluorene (artificial full-length enzyme, pH 7.5, 37°C); 0.51 s-1 for isoniazid (artificial full-length enzyme, pH 7.5, 37°C); 0.6 s-1 for 4-Aminosalicylate (artificial full-length enzyme, pH 7.5, 37°C); 0.63 s-1 for hydralazine (artificial full-length enzyme, pH 7.5, 37°C)
kcat/KM: 1.5 mM-1 s-1 for isoniazid (artificial full-length enzyme, pH 7.5, 37°C); 3.3 mM-1 s-1 for 4-Aminosalicylate (artificial full-length enzyme, pH 7.5, 37°C); 26.1 mM-1 s-1 for 2-Aminofluorene (artificial full-length enzyme, pH 7.5, 37°C); 47 mM-1 s-1 for hydralazine (artificial full-length enzyme, pH 7.5, 37°C)
Variants: native gene contains a c.580delG frameshift mutation leading to expression of a truncated protein. Artificial reintroduction of residue G580 in the NAT3 gene leads to a functional enzyme able to acetylate several arylamine drugs
Names used: (BACAN)NAT3; ABW01_24350; NAT3

BRENDA reference 756372
Organisms: Homo sapiens
Function: physiological function (loss of NAT1 in in MDA-MB-231, HT-29 and HeLa cells increases adherence to collagen but migration of cells is unaffected. NAT1 deletion decreases invasion and induces changes to cell morphology. These effects are independent of matrix metalloproteinases but are related to integrin ITGalphaV expression)
Source tissue: HeLa cell; HT-29 cell; MDA-MB-231 cell
Application: medicine (loss of NAT1 in in MDA-MB-231, HT-29 and HeLa cells increases adherence to collagen but migration of cells is unaffected. NAT1 deletion decreases invasion and induces changes to cell morphology. These effects are independent of matrix metalloproteinases but are related to integrin ITGalphaV expression)

Uno, Y.; Murayama, N.; Yamazaki, H. Molecular and functional characterization of N-acetyltransferases NAT1 and NAT2 in cynomolgus macaque (2018), Chem. Res. Toxicol., 31, 1269-1276 .
Organisms: Macaca fascicularis
Protein: A0A4Y1K7T4, NAT1 (A0A4Y1K7V2) (A0A4Y1K7T4: isoform NAT2; NAT1 (A0A4Y1K7V2): isoform NAT1, a total of 9 transcript variants are found and contain 1-4 exons with the coding region largely conserved with human NAT1)
Substrates and products: acetyl-CoA + 2-aminofluorene -> CoA + N-acetyl-2-aminofluorene; acetyl-CoA + 4-aminobenzoic acid -> CoA + N-acetyl-4-aminobenzoate; acetyl-CoA + isoniazid -> CoA + N-acetyl-isoniazid; acetyl-CoA + sulfamethazine -> CoA + N-acetylsulfamethazine
Source tissue: jejunum (abundant expression); kidney (abundant expression); liver (abundant expression); liver (most abundant expression); testis (abundant expression)

Cloete, R.; Akurugu, W.A.; Werely, C.J.; van Helden, P.D.; Christoffels, A. Structural and functional effects of nucleotide variation on the human TB drug metabolizing enzyme arylamine N-acetyltransferase 1 (2017), J. Mol. Graph. Model., 75, 330-339 .
Organisms: Homo sapiens
Protein: NAT1 (P18440)
Variants: E264K (single nucleotide variant, identified within a South African mixed ancestry population, substitution occupies less conformational clusters of folded states as compared to the wild-type and is destabilizing); E264K (single nucleotide variant, identified within a South African mixed ancestry population. Less thermodynamically stable protein structure is predicted); N245I (single nucleotide variant, identified within a South African mixed ancestry population. Thermodynamically stabilizing effect structure is predicted and affecting NAT1 protein function); R242M (single nucleotide variant, identified within a South African mixed ancestry population, displays a similar profile to the published variant, I263V (proposed fast acetylator), and the wild-type protein structure); V231G (single nucleotide variant, identified within a South African mixed ancestry population, substitution occupies less conformational clusters of folded states as compared to the wild-type and is destabilizing); V231G (single nucleotide variant, identified within a South African mixed ancestry population. Less thermodynamically stable protein structure and is predicted, and affecting NAT1 protein function)

Xu, X.; Mathieu, C.; Berthelet, J.; Duval, R.; Bui, L.C.; Busi, F.; Dupret, J.M.; Rodrigues-Lima, F. Human arylamine N-acetyltransferase 1 is inhibited by the dithiocarbamate pesticide thiram (2017), Mol. Pharmacol., 92, 358-365 .
Organisms: Homo sapiens
Protein: NAT1 (P18440)
Substrates and products: 4-nitrophenyl acetate + 3,4-dichloroaniline -> 4-nitrophenol + N-acetyl-3,4-dichloroaniline; 4-nitrophenyl acetate + 4-aminobenzoic acid -> 4-nitrophenol + N-acetyl-4-aminobenzoic acid
Inhibitors (-): thiram (irreversible inhibitor, modification of NAT1 catalytic cysteine residue)
Ki: 0.023 mM for thiram (37°C, pH not specified in the publication)
Source tissue: HaCaT cell
Cloning: expression in Escherichia coli

Li, P.; Butcher, N.J.; Minchin, R.F. Arylamine N-acetyltransferase 1 regulates expression of matrix metalloproteinase 9 in breast cancer cells role of hypoxia-inducible factor 1-alpha (2019), Mol. Pharmacol., 96, 573-579 .
Organisms: Homo sapiens
Protein: NAT1 (P18440)
Function: physiological function when NAT1 is deleted in highly invasive breast cancer cells, matrix metalloprotease MMP9 mRNA and protein significantly increase. After NAT1 deletion, there is an increased association of acetylated histone H3 with the SET and MYND-domain containing 3 element in the MMP9 promoter. NAT1 deletion also up-regulates hypoxia-inducible factor 1-alpha. Treatment of the NAT1 knockout cells with siRNA directed toward HIF1-alpha mRNA inhibits the increased expression of MMP9
Source tissue: HeLa cell; HT-29 cell; MDA-MB-231 cell; T-47D cell
Application: medicine a negative correlation is found between the expression of NAT1 and MMP9 in 1904 breast cancer samples

Gao, S.; Tan, H.; Lang, L.; Bai, J.; Ji, Y. The effect of alpha-solanine on the activity, gene expression, and kinetics of arylamine N-acetyltransferase in HepG2 cells (2018), Oncol. Rep., 39, 2427-2435 .
Organisms: Homo sapiens
Protein: NAT2 (P11245)
Substrates and products: acetyl-CoA + 2-aminofluorene -> CoA + N-acetyl-2-aminofluorene
Inhibitors (-): alpha-solanine (noncompetitive, alpha-solanine can significantly decrease NAT activity in intact Hep-G2 cells or the cytoplasm. Km does not differ either for intact HepG2 cells or for the cytoplasm, while Vmax is significantly different)
KM: 0.00222 mM for 2-Aminofluorene (Hep-G2 cells, presence of alpha-solanine, pH 7.5, 37°C); 0.00237 mM for 2-Aminofluorene (Hep-G2 cells, pH 7.5, 37°C); 0.00895 mM for 2-Aminofluorene (cytosol preparation, pH 7.5, 37°C); 0.00948 mM for 2-Aminofluorene (cytosol preparation, presence of alpha-solanine, pH 7.5, 37°C)
Expression: down-regulated (alpha-solanine can decrease the expression of both NAT1 mRNA and NAT2 mRNA)
Localisation: cytoplasm
Source tissue: Hep-G2 cell

Boukouvala, S.; Chasapopoulou, Z.; Giannouri, D.; Kontomina, E.; Marinakis, N.; Rizou, S.V.; Stefani, I.; Tsirka, T.; Veyssiere, C.; Zaliou, S.; Sabbagh, A.; Crouau-Roy, B.; Fakis, G. Population variability of rhesus macaque (Macaca mulatta) NAT1 gene for arylamine N-acetyltransferase 1 Functional effects and comparison with human (2019), Sci. Rep., 9, 10937 .
Organisms: Macaca mulatta
Protein: NAT1 (F6Q3X1)
Variants: D115Y (non-synonymous single nucleotide variation, about 68% decrease in stability, about 82% decrease in activity); E155Q (non-synonymous single nucleotide variation, about 62% decrease in stability, about 22% decrease in activity); F175L (non-synonymous single nucleotide variation, about 50% decrease in stability, about 82% decrease in activity); G51A (non-synonymous single nucleotide variation, about 60% decrease in stability, about 45% decrease in activity); L89F (non-synonymous single nucleotide variation, about 56% decrease in stability, about 69% decrease in activity); L89F/D115Y (non-synonymous single nucleotide variation, about 95% decrease in stability, less about 95% decrease in activity); M82V (non-synonymous single nucleotide variation, about 68% decrease in stability, about 32% decrease in activity); identification of seven non-synonymous single nucleotide variations in NAT1 gene, showing compromised enzyme function, mainly through destabilization of NAT1 protein and consequent activity loss; R187Q (non-synonymous single nucleotide variation, about 27% decrease in stability, about 73% decrease in activity)
Names used: NAT1

Hein, D.W.; Zhang, X.; Doll, M.A. Role of N-acetyltransferase 2 acetylation polymorphism in 4, 4-methylene bis (2-chloroaniline) biotransformation (2018), Toxicol. Lett., 283, 100-105 .
Organisms: Homo sapiens
Protein: NAT2 (P11245)
Substrates and products: acetyl-CoA + 4,4'-methylenebis(2-chloroaniline) -> CoA + N-acetyl-4,4'-methylenebis(2-chloroaniline); enzyme additionally O-acetylates N-hydroxy-4,4'-methylenebis(2-chloroaniline)
KM: 0.048 mM for 4,4'-methylenebis(2-chloroaniline) (variant NAT2 4, pH 7.4, temperature not specified in the publication)
Cloning: expression in Escherichia coli
Application: medicine (MOCA N-acetylation exhibits a robust gene dose response in cryopreserved human hepatocytes derived from individuals of rapid, intermediate and slow acetylator NAT2 genotype. 4,4'-methylenebis(2-chloroaniline)(MOCA) exhibits about 4fold higher affinity for recombinant human NAT2 than NAT1. Recombinant human NAT2 4 (reference) and 15 variant recombinant human NAT2 allozymes catalyze both the N-acetylation of MOCA and the O-acetylation of N-hydroxy-MOCA. Human NAT2 5, NAT2 6, NAT2 7 and NAT2 14 allozymes catalyze MOCA N-acetylation and N-hydroxy-O-acetylation at rates much lower than the reference NAT2 4 allozyme)
Names used: NAT2

Garefalaki, V.; Kontomina, E.; Ioannidis, C.; Savvidou, O.; Vagena-Pantoula, C.; Papavergi, M.G.; Olbasalis, I.; Patriarcheas, D.; Fylaktakidou, K.C.; Felfoeldi, T.; Marialigeti, K.; Fakis, G.; Boukouvala, S. The actinobacterium Tsukamurella paurometabola has a functionally divergent arylamine N-acetyltransferase (NAT) homolog (2019), World J. Microbiol. Biotechnol., 35, 174 .
Organisms: Tsukamurella paurometabola, Tsukamurella paurometabola DSM 20162
Protein: Tpau_4046 (D5UNC2) [Tsukamurella paurometabola, Tsukamurella paurometabola DSM 20162]
Substrates and products: acetyl-CoA + 3,4-dichloroaniline -> CoA + N-(3,4-dichlorophenyl)acetamide [Tsukamurella paurometabola, Tsukamurella paurometabola DSM 20162]; acetyl-CoA + 5-aminosalicylate -> CoA + N-acetyl-5-aminosalicylate [Tsukamurella paurometabola, Tsukamurella paurometabola DSM 20162]; malonyl-CoA + 2-aminophenol -> CoA + N-malonyl-2-aminophenol [Tsukamurella paurometabola, Tsukamurella paurometabola DSM 20162]; malonyl-CoA + 3,4-dichloroaniline -> CoA + 3-(3,4-dichloroanilino)-3-oxopropanoic acid [Tsukamurella paurometabola, Tsukamurella paurometabola DSM 20162]; malonyl-CoA + 4-aminobenzoate -> CoA + N-malonyl-4-aminobenzoate [Tsukamurella paurometabola, Tsukamurella paurometabola DSM 20162]; malonyl-CoA + 5-aminosalicylate -> CoA + N-malonyl-5-aminosalicylate (malonyl-CoA again is the preferred donor substrate) [Tsukamurella paurometabola]; propionyl-CoA + 5-aminosalicylate -> CoA + N-propionyl-5-aminosalicylate [Tsukamurella paurometabola]; succinyl-CoA + 5-aminosalicylate -> CoA + N-succinyl-5-aminosalicylate [Tsukamurella paurometabola]
KM: 0.486 mM for malonyl-CoA (cosubstrate 5-aminosalicylate, pH 7.5, temperature not specified in the publication) [Tsukamurella paurometabola]; 2.222 mM for acetyl-CoA (cosubstrate 5-aminosalicylate, pH 7.5, temperature not specified in the publication) [Tsukamurella paurometabola]
kcat: 9.7 s-1 for malonyl-CoA (cosubstrate 5-aminosalicylate, pH 7.5, temperature not specified in the publication) [Tsukamurella paurometabola]; 19.2 s-1 for acetyl-CoA (cosubstrate 5-aminosalicylate, pH 7.5, temperature not specified in the publication) [Tsukamurella paurometabola]
kcat/KM: 8.416 mM-1 s-1 for acetyl-CoA (cosubstrate 5-aminosalicylate, pH 7.5, temperature not specified in the publication) [Tsukamurella paurometabola]; 22.398 mM-1 s-1 for malonyl-CoA (cosubstrate 5-aminosalicylate, pH 7.5, temperature not specified in the publication) [Tsukamurella paurometabola]
Specific activity: 1.47 µmol/min/mg (donor succinyl-CoA, pH 7.5, temperature not specified in the publication) [Tsukamurella paurometabola]; 1.908 µmol/min/mg (donor acetyl-CoA, pH 7.5, temperature not specified in the publication) [Tsukamurella paurometabola]; 2.012 µmol/min/mg (donor propionyl-CoA, pH 7.5, temperature not specified in the publication) [Tsukamurella paurometabola]; 3.53 µmol/min/mg (donor malonyl-CoA, pH 7.5, temperature not specified in the publication) [Tsukamurella paurometabola]
Subunits: x * 31200, calculated from sequence [Tsukamurella paurometabola]
Cloning: expresssion in Escherichia coli [Tsukamurella paurometabola]
Names used: Tpau_4046 [Tsukamurella paurometabola]